A KEGG ortholog group

Pathways:
Basal transcription factors (map03022)

Functional classification:
KEGG Orthology (KO) > Brite Hierarchies > Protein families: genetic information processing > Transcription machinery
Transcription machinery > Eukaryotic type > RNA polymerase II system > Basal transcription factors > TFIID

This ortholog is transcription initiation factor TFIID subunit 3.
KEGG ortholog K14650
Symbol: TAF3

Genes in model organisms:
Homo sapiens (human): TAF3
Mus musculus (house mouse): Taf3
Drosophila melanogaster (fruit fly): Taf3
Caenorhabditis elegans (nematode): taf-3
Saccharomyces cerevisiae (budding yeast): TAF3
Rattus norvegicus (rat): Taf3
Danio rerio (zebrafish): taf3
Schizosaccharomyces pombe (fission yeast): taf3

Cross-references:
GO: 0016251

References:
Sanders SL and Weil PA. Identification of two novel TAF subunits of the yeast Saccharomyces cerevisiae TFIID complex. J Biol Chem 275:13895-900 (2000) doi:10.1074/jbc.275.18.13895
Deato MD and Tjian R. Switching of the core transcription machinery during myogenesis. Genes Dev 21:2137-49 (2007) doi:10.1101/gad.1583407
